Compound: Kanamycin A
KEGG compound C01822

[Properties]
* Formula: C18H36N4O11
* Exact mass: 484.2381
* Mol weight: 484.50

[Reactions]
* ATP + Kanamycin A <=> ADP + Kanamycin A 3'-phosphate (R01888, EC 2.7.1.95)
* Kanamycin A + NADP+ <=> 2'-Dehydrokanamycin A + NADPH + H+ (R10417, EC 1.1.1.355)
* UDP-kanosamine + 2'-Deamino-2'-hydroxyneamine <=> UDP + Kanamycin A (R10424, EC 2.4.1.301)
* O-Carbamoyladenylate + Kanamycin A <=> AMP + 6''-O-Carbamoylkanamycin A (R10544, EC 6.1.2.2)
* Kanamycin A + Carbamoyl phosphate + ATP + H2O <=> 6''-O-Carbamoylkanamycin A + AMP + Diphosphate + Orthophosphate (R10768, EC 6.1.2.2)
* Kanamycin A + 2-Oxoglutarate <=> 6'-Oxokanamycin X + L-Glutamate (R11269, EC 2.6.1.94)

[Pathways]
* Neomycin, kanamycin and gentamicin biosynthesis (map00524)
* Biosynthesis of secondary metabolites (map01110)

[Classification]
* Secondary metabolites in pathway maps [br08011.html] > Biosynthetic pathways and modules of secondary metabolites

[Comment]
* Component of Kanamycin

[Cross-references]
* CAS: 59-01-8
* PubChem: 4946
* PDB-CCD: KAN[PDBj]
* NIKKAJI: J4.492J
